(S)-2-hydroxy-fatty-acid dehydrogenase
EC 1.1.1.99
Class: Oxidoreductases > Acting on the CH-OH group of donors > With NAD+ or NADP+ as acceptor
Systematic name: (S)-2-hydroxystearate:NAD+ oxidoreductase
Also called: dehydrogenase, L-2-hydroxy fatty acid; L-2-hydroxy fatty acid dehydrogenase; 2-hydroxy fatty acid oxidase

Reaction
- (S)-2-hydroxystearate + NAD+ = 2-oxostearate + NADH + H+

Reactions in KEGG
- (S)-2-Hydroxystearate + NAD+ <=> 2-Oxooctadecanoic acid + NADH + H+ (R03022)

Substrates
- (S)-2-hydroxystearate; NAD+

Products
- 2-oxostearate; NADH; H+

History
- EC 1.1.1.99 created 1972

References
- Levis GM. 2-Hydroxy fatty acid oxidases of rat kidney. Biochem Biophys Res Commun 38:470-7 (1970) PMID:5443694
